Neuromast hair cell development enabled by ntn1a Drer
GO-CAM causal activity model. Organism: Danio rerio.
Gene products: ntn1a

Activities:
1. activity of ntn1a [PMID 39648562]
   is causally upstream of or within neuromast hair cell development [PMID 39648562]
2. activity of ntn1a [PMID 39648562]
   is causally upstream of or within inner ear receptor cell development [PMID 39648562]
3. activity of ntn1a [PMID 39648562]
   is causally upstream of or within closure of optic fissure [PMID 39648562]